Damaged mitochondria (damaged mitochondria)
Signalling relations curated in SPIKE. Organism: Homo sapiens.
depolarized or otherwise damaged mitochondria; proteins on mito are ubiquitinated

Upstream: SQSTM1 inhibits (-) Damaged mitochondria by physical interaction. p62 binds ubiquitinated damaged mitochondria, promotes degradation by autophagy [Ding 2010, PMID 20573959]
Upstream: BNIP3L activates (+) the Damaged mitochondria-PRKN interaction, acting on Damaged mitochondria [Ding 2010, PMID 20573959]
Upstream: BNIP3L inhibits (-) Damaged mitochondria by physical interaction. promotes mitophagy [Novak 2010, PMID 20010802]
Upstream: PINK1 activates (+) the Damaged mitochondria-PRKN interaction, acting on Damaged mitochondria [Narendra 2010, PMID 20126261] [Vives-Bauza 2010, PMID 19966284]
Upstream: PRKN inhibits (-) Damaged mitochondria by ubiquitination. specific proteins on outer membrane get ubiquitinated [Ding 2010, PMID 20573959]
Downstream: Damaged mitochondria activates (+) PINK1. depolarization stabilizes the otherwise unstable, rapily degraded protein [Narendra 2010, PMID 20126261]
Interacts with: VDAC1 [PMID 7539795]; PRKN [PMID 20573959]; PINK1 [PMID 20126261, 20153330]